MNXR97479: Dipeptide transport via ABC system gly asn

Reaction: H(+) (MNXM1) [side 1] + ADP (MNXM40333) [side 1] + Gly asn L (MNXM8664) [side 1] + phosphate (MNXM9) [side 1] = ATP (MNXM3) [side 1] + Gly asn L (MNXM8664) [side 2] + H2O (WATER) [side 1]
Mass and charge balanced. Transport between compartments.
Compounds:
- H(+) (MNXM1; mnx:PROTON), H, charge 1, SMILES [H+]
- ADP (MNXM40333; chebi:456216), C10H12N5O10P2, charge -3, SMILES NC1=NC=NC2=C1N=CN2[C@@H]1O[C@H](COP(=O)([O-])OP(=O)([O-])[O-])[C@@H](O)[C@H]1O
- Gly asn L (MNXM8664; biggM:gly_asn__L)
- phosphate (MNXM9; chebi:43474), HO4P, charge -2, SMILES [H]OP(=O)([O-])[O-]
- ATP (MNXM3; chebi:30616), C10H12N5O13P3, charge -4, SMILES NC1=NC=NC2=C1N=CN2[C@@H]1O[C@H](COP(=O)([O-])OP(=O)([O-])OP(=O)([O-])[O-])[C@@H](O)[C@H]1O
- H2O (WATER; mnx:WATER), H2O, charge 0, SMILES [H]O[H]
EC numbers: 3.A.1.5.-

The same reaction in each source database:
- BiGG DIPEPabc8 (Dipeptide transport via ABC system gly asn): ADP C10H12N5O10P2 [cytosol] + H+ [cytosol] + Phosphate [cytosol] + Gly asn L C6H11N3O4 [cytosol] = ATP C10H12N5O13P3 [cytosol] + H2O H2O [cytosol] + Gly asn L C6H11N3O4 [extracellular]
- ModelSEED rxn05546 (Dipeptide transport via ABC system (gly-asn); DIPEPabc8): H2O [inside] + ATP [inside] + gly-asn-L [outside] = ADP [inside] + Phosphate [inside] + H+ [inside] + gly-asn-L [inside]
